# ING1 (inhibitor of growth family member 1)

Organism: Homo sapiens
Source: PhosphoSitePlus regulatory sites

Modified sites with a known effect (3):
- S126 phosphorylation: LGDTAGNsGKAGADR | function: molecular association, regulation; protein stabilization | process: cell growth, inhibited | protein binding: NQO1 (induced) | PMID 17585055; 18388957
- K193 sumoylation: KKKRSKAkAEREASP | function: protein degradation; molecular association, regulation | process: cell differentiation, induced; transcription, altered | protein binding: HIF1A (disrupted) | other binding: DNA (disrupted) | note: induces HIF1 degradation | PMID 24903338; 25611387
- S199 phosphorylation: AKAEREAsPADLPID | function: sumoylation | note: S199-p promotes SUMOylation of K193 | PMID 24903338

Protein type: Tumor suppressor
UniProt: Q9UK53-2
